G cgb00627 in Corynebacterium glutamicum ATCC 13032
Subsystem of iCBG21FR (BioModels MODEL2102050001), a genome-scale metabolic model of Corynebacterium glutamicum ATCC 13032. It holds 7 reactions and 1 gene.

reaction | equation | compartment | EC | gene rule | PMID
Acylphosphatase (C12:0) | Dodecanoly-phosphate (n-C12:0) + H2O -> Phosphate + Dodecanoate (n-C12:0) + 2 H+ | cytosol | - | lcl_NC_006958_1_prot_WP_003856367_1_1960 | -
Acylphosphatase (C14:0) | H2O + Tetradecanoyl-phosphate (n-C14:0) -> 2 H+ + Tetradecanoate (n-C14:0) + Phosphate | cytosol | - | lcl_NC_006958_1_prot_WP_003856367_1_1960 | -
Acylphosphatase (C14:1) | H2O + Tetradecanoyl-phosphate (n-C14:1) -> 2 H+ + Tetradecenoate (n-C14:1) + Phosphate | cytosol | - | lcl_NC_006958_1_prot_WP_003856367_1_1960 | -
Acylphosphatase (C16:0) | H2O + Hexadecanoyl-phosphate (n-C16:0) -> Hexadecanoate (n-C16:0) + 2 H+ + Phosphate | cytosol | - | lcl_NC_006958_1_prot_WP_003856367_1_1960 | -
Acylphosphatase (C16:1) | Hexadecanoyl-phosphate (n-C16:1) + H2O -> Hexadecenoate (n-C16:1) + 2 H+ + Phosphate | cytosol | - | lcl_NC_006958_1_prot_WP_003856367_1_1960 | -
Acylphosphatase (C18:0) | H2O + Octadecanoyl-phosphate (n-C18:0) -> Octadecanoate (n-C18:0) + 2 H+ + Phosphate | cytosol | - | lcl_NC_006958_1_prot_WP_003856367_1_1960 | -
Acylphosphatase (C18:1) | Octadecanoyl-phosphate (n-C18:1) + H2O -> Octadecenoate (n-C18:1) + 2 H+ + Phosphate | cytosol | - | lcl_NC_006958_1_prot_WP_003856367_1_1960 | -